Gamma-aminobutyric acid receptor subunit alpha-3 (gene GABRA3, UniProt P10064, BMDBP01864)

Organism: Bos taurus
Type: enzyme
General function: Involved in chloride channel activity
Specific function: GABA, the major inhibitory neurotransmitter in the vertebrate brain, mediates neuronal inhibition by binding to the GABA/benzodiazepine receptor and opening an integral chloride channel.

Associated metabolites
Gamma-Aminobutyric acid; Chlorine